trka receptor signaling pathway

Organism: Homo sapiens
Source: BioCarta (as imported by the Pathway Interaction Database) trkapathway

Outcomes:
- cell growth and/or maintenance: activated by: AKT (AKT1)

Steps (the source gives no order; links and order are inferred where one step's product is used by another):

Step 1. Complex assembly
NGF [extracellular region] + TRkA (NTRK1) [plasma membrane] => NGF/TRkA
Where:
  NGF/TRkA = complex of NGF, TRkA (NTRK1)
Next: step 10, step 2, step 6

Step 2.
PI3K => PI3K {active}
Enzyme or catalyst: NGF/TRkA
Where:
  PI3K = complex of PI3K regulatory subunit polypeptide 1 (PIK3R1), phosphatidylinositol-4,5-bisphosphate 3-kinase (PIK3CA)
  PI3K {active} = complex of PI3K regulatory subunit polypeptide 1 (PIK3R1), phosphatidylinositol-4,5-bisphosphate 3-kinase (PIK3CA)
Next: step 3

Step 3.
PIP2 => PIP3
Enzyme or catalyst: PI3K {active}
Next: step 4

Step 4.
PDK-1 (PDPK1) => PDK-1 (PDPK1) {active}
Enzyme or catalyst: PIP3
Next: step 5

Step 5.
AKT (AKT1) => AKT (AKT1) {active}
Enzyme or catalyst: PDK-1 (PDPK1) {active}

Step 6.
PLC-gamma (PLCG1) => PLC-gamma (PLCG1) {active}
Enzyme or catalyst: NGF/TRkA
Next: step 7

Step 7.
PIP2 => IP3 + DAG
Enzyme or catalyst: PLC-gamma (PLCG1) {active}
Next: step 9, step 8

Step 8. Transport
calcium => calcium [cytoplasm]
Enzyme or catalyst: IP3
Next: step 9

Step 9.
PKC => PKC {active}
Enzyme or catalyst: calcium [cytoplasm] | DAG
Where:
  PKC = any of PKC-alpha (PRKCA), PKC-beta (PRKCB)
  PKC {active} = any of PKC-alpha (PRKCA), PKC-beta (PRKCB)

Step 10.
SHC/GRB2/SOS-1 => SHC/GRB2/SOS-1 {active}
Enzyme or catalyst: NGF/TRkA
Where:
  SHC/GRB2/SOS-1 = complex of GRB2, SHC (SHC1), Sos1
  SHC/GRB2/SOS-1 {active} = complex of GRB2, SHC (SHC1), Sos1
Next: step 11

Step 11.
RAS (HRAS) + guanosine 5`-triphosphate => RAS (HRAS) {active} + nucleoside diphosphate
Enzyme or catalyst: SHC/GRB2/SOS-1 {active}

Participating genes (13): AKT1, GRB2, HRAS, NGF, NTRK1, PDPK1, PIK3CA, PIK3R1, PLCG1, PRKCA, PRKCB, SHC1, SOS1